# C8x-C8y:*-O5x:C8y+N5x-C8y+N4x; N5x-N4x:*-*:C8x+C8x-C8x+C8y
KEGG reaction class RC01281 (atom-type changes at the reaction centre, the different atoms and the matched atoms)

Substrate-product pairs
Isoquinoline / Isocarbostyril

Reactions
Isoquinoline + Acceptor + H2O <=> Isocarbostyril + Reduced acceptor (R05151)
